bromobenzene
Mus musculus, Comparative Toxicogenomics Database, MeSH C032036

Bromobenzene results in increased expression of protein:
- Gclc, Hmox1 (PMID 18078705)

Bromobenzene results in increased activity of protein:
- Gpt (PMID 3795300)

Bromobenzene results in increased localization of protein:
- Nfe2l2 (PMID 18078705)

Interactions in context:
- GHRHR gene mutant form results in decreased susceptibility to bromobenzene (PMID 17521389)
- diisopropyl 1,3-dithiol-2-ylidenemalonate inhibits the reaction [bromobenzene results in increased activity of GPT protein] (PMID 3795300)
- NQO1 protein affects the susceptibility to bromobenzene (PMID 10092053)

Effects on cell and tissue processes:
- bromobenzene results in increased lipid catabolic process, in Liver (PMID 27270452)
- bromobenzene results in increased lipid catabolic process, in Kidney (PMID 27270452)
- Zinc Sulfate inhibits the reaction [bromobenzene results in increased lipid catabolic process], in Kidney (PMID 27270452)
- Zinc Sulfate inhibits the reaction [bromobenzene results in increased lipid catabolic process], in Liver (PMID 27270452)
